MNXR115430: tryptophanyl aminopeptidase

Reaction: a peptide with an N-terminal L-tryptophan + H2O = N-terminal L-alpha-amino-acid residue + L-tryptophan
Mass and charge balanced.
Compounds:
- a peptide with an N-terminal L-tryptophan (MNXM21347; metacycM:Protein-With-N-Terminal-Tryptophans), C13H14N3O2*2, charge 1, SMILES [*]C(=O)[C@H]([*])NC(=O)[C@@H]([NH3+])CC1=CNC2=C1C=CC=C2
- H2O (WATER; mnx:WATER), H2O, charge 0, SMILES [H]O[H]
- N-terminal L-alpha-amino-acid residue (MNXM729029; chebi:78597), C2H4NO*2, charge 1, SMILES [*]C(=O)[C@H]([*])[NH3+]
- L-tryptophan (MNXM741553; chebi:57912), C11H12N2O2, charge 0, SMILES [NH3+][C@@H](CC1=CNC2=C1C=CC=C2)C(=O)[O-]
EC numbers: 3.4.11.17 (tryptophanyl aminopeptidase)

The same reaction in each source database:
- MetaCyc 3.4.11.17-RXN: a peptide with an N-terminal L-tryptophan + H2O => L-tryptophan + a peptide
